# undecaprenyl-phosphate galactose phosphotransferase
KEGG ortholog K00996
Symbol: rfbP
EC: 2.7.8.6

[Functional classification]
* KEGG Orthology (KO) > Brite Hierarchies > Protein families: metabolism > Lipopolysaccharide biosynthesis proteins
* Enzymes > 2. Transferases > 2.7  Transferring phosphorus-containing groups > 2.7.8  Transferases for other substituted phosphate groups > 2.7.8.6  undecaprenyl-phosphate galactose phosphotransferase
* Lipopolysaccharide biosynthesis proteins > O-antigen repeat unit

[Cross-references]
* COG: COG2148
* GO: 0047360

[References]
* Jiang XM et al. Structure and sequence of the rfb (O antigen) gene cluster of Salmonella serovar typhimurium (strain LT2). Mol Microbiol 5:695-713 (1991) PMID:1710759
